MRGPRX2-mediated signaling via G-alpha-q (phospholipase c-activating, IP3, DAG) following activation by opioids (Human).
Organism: Homo sapiens
Type: Gene Ontology causal activity model

Steps, upstream to downstream:
1. G protein-coupled opioid receptor activity, enabled by MRGPRX2 [PMID 28288109]
   input: GNAQ [PMID 28288109]
   occurs in: plasma membrane (part of mast cell) [PMID 34789875]
   part of: phospholipase C-activating G protein-coupled receptor signaling pathway (part of mast cell degranulation) [PMID 28288109]
   directly positively regulates (+) step 2 (GNAQ G protein activity) [PMID 37591889]

2. G protein activity, enabled by GNAQ [PMID 37991948]
   occurs in: plasma membrane [PMID 19001095]
   part of: phospholipase C-activating G protein-coupled receptor signaling pathway (part of mast cell degranulation) [PMID 37991948]
   directly positively regulates (+) step 3 (PLCB3 phosphatidylinositol-4,5-bisphosphate phospholipase C activity) [PMID 37991948]

3. phosphatidylinositol-4,5-bisphosphate phospholipase C activity, enabled by PLCB3 [PMID 9188725]
   occurs in: cytoplasm [PMID 29122926]
   output: 1D-myo-inositol 1,4,5-trisphosphate(6-) [PMID 9188725]; 1,2-diacyl-sn-glycerol [PMID 9188725]
   part of: phospholipase C-activating G protein-coupled receptor signaling pathway [PMID 20966218]

Gene products: GNAQ, MRGPRX2, PLCB3